A lipid-related gene of Rattus norvegicus (LIPID MAPS Proteome Database).

KEGG pathways: Metabolic pathways; N-Glycan biosynthesis; N-glycan precursor biosynthesis
Reactome pathways: Asparagine N-linked glycosylation; Biosynthesis of the N-glycan precursor (dolichol lipid-linked oligosaccharide, LLO) and transfer to a nascent protein; Metabolism of proteins; Post-translational protein modification
GO function: transferase activity, transferring glycosyl groups (IEA)
Domains: GPI mannosyltransferase

Together, these records describe LMP013543, alpha-1,2-mannosyltransferase (Rattus norvegicus).